Anti-tumor NC1 domain of collagen XIX inhibits the FAK/ PI3K/Akt/mTOR signaling pathway through AvB3 integrin interaction
The anti-tumor NC1 domain of collagen XIX inhibits the FAK/ PI3K/Akt/mTOR signaling pathway through αvβ3 integrin interaction. Jean-Baptiste Oudart, et al. Oncotarget. 2016 Jan 12;7(2):1516-1528. PMC4811477, F7

. Schematic representation of the FAK / PI3K / Akt / mTOR pathway and modifications of phosphorylated proteins after incubation with NC1(XIX).
